SEED subsystem: Lactose and Galactose Uptake and Utilization

Staphylococcus aureus cannot hydrolyse lactose directly. Instead, it has an enzyme, phospho-beta-galactosidase, that hydrolytically cleaves the phosphorylated derivative of lactose into glucose and galactose-6-phosphate. Staphylococcus aureus transports lactose and galactose across the membrane and into the cell by a phosphoenolpyruvate dependent phosphotransferase system, during which, lactose and galactose are phosphorylated respectively to lactose-6-phosphate, and galactose-6-phosphate.

Staphylococcus aureus degrades D-galactose-6-phosphate via the D-tagatose-6-phosphate pathway, a series of three reactions, analogous to the first three reactions of the Embden-Meyerhof pathway for D-glucose-6-phosphate metabolism. The enzymes catalyzing the reactions in the D-tagatose-6-phosphate pathway:
D-galactose-6-phosphate isomerase,
D-tagatose-6-phosphate kinase,
and D-tagatose-1,6-diphosphate aldolase
were partially purified and characterized.


=========Variant codes:=============

1.0 - Lactose and galactose uptake by lactose permease and degradation (lac operon + gal);

2.0 - uptake and degradation of lactose by Staphylococcus way (cleaves the phosphorylated derivative of lactose into glucose and galactose-6-phosphate);

3.0 - lactose and galactose uptake and degradation in both ways (Streptococcus pneumoniae);

4.0 - Galactose uptake and degradation only

W - Lactose and galactose uptake by lactose permease and degradation (lac operon + gal) (with some to many genes missing);

X - LacC, *LacZ, GalE only;

Y - 1 or 2 genes missing for lactose and galactose utilization;

Z - Tagatose utilization pathway only.

Literature:
Possible effects of hydrogen ions in ischemic myocardium. Tsien RW Circulation 1976 Mar, PMID 1253346
The Leloir pathway: a mechanistic imperative for three enzymes to change the stereochemical configuration of a single carbon in galactose. Frey PA FASEB journal : official publication of the Federation of American Societies for Experimental Biology 1996 Mar, PMID 8647345
Global analysis of carbohydrate utilization by Lactobacillus acidophilus using cDNA microarrays. Barrangou R Proceedings of the National Academy of Sciences of the United States of America 2006 Mar 7, PMID 16505367